# PerR regulon

Organism: Cyanothece sp. PCC 7425
Source: RegPrecise 3
Regulator type: Transcription factor
Regulation mode: repressor
Size: 3 genes in 3 operons
Method: comparative genomics reconstruction; positions are relative to the first gene's start codon

Regulated operons:
- perR. Sites: CCAGAATAATTCTGA at -138 (score 5.2); TGAGAATTATACTAA at -86 (score 5.2). Genes: perR (Cyan7425_1597): Peroxide stress response transcriptional regulator, Fur family.
- isiA. Site: TGAGAAAGATTCTGA at -95 (score 4.9). Genes: isiA (Cyan7425_2434): Iron stress-induced chlorophyll-binding protein.
- ahpC. Sites: TTAGTATAATTCTCA at -138 (score 4.8); TCAGAATTATTCTGG at -86 (score 5.5). Genes: ahpC (Cyan7425_1596): Peroxiredoxin.

Biological process: Peroxide stress response
Effector: Manganese ion, (Mn2+)
Regulator family: FUR
Regulator locus tag: Cyan7425_1597
Regulog: PerR - Cyanobacteria
